# hydroxystrychnine O-methyltransferase
EC 2.1.1.397

## Reactions in KEGG
10-Hydroxystrychnine + S-Adenosyl-L-methionine <=> beta-Colubrine + S-Adenosyl-L-homocysteine (R13339)

## Pathways
Indole alkaloid biosynthesis (map00901)
Metabolic pathways (map01100)
Biosynthesis of secondary metabolites (map01110)

## Orthologs
hydroxystrychnine O-methyltransferase (OMT, K27787)
